Pathway figure: Ketogenic Diets in Pancreatic Cancer and Associated Cachexia: Cellular Mechanisms and Clinical Perspectives
Paper: Ketogenic Diets in Pancreatic Cancer and Associated Cachexia: Cellular Mechanisms and Clinical Perspectives. Natalia E. Cortez, et al. Nutrients. 2021 Sep;13(9):3202. PMC8471358, F1
Possible Homo sapiens genes, matched automatically to the figure's text: IGF1, IGF1R, MTOR, SMAD2, SMAD3, SMAD4, STAT3, TLR4

Caption: Key molecular mechanisms involved in muscle wasting during PDAC-associated cachexia. Cachexia is associated with decreased levels of insulin-like growth factor 1 (IGF-1), which inhibits protein synthesis, in part, by suppressing the PI3K-Akt-mTOR pathway. Transforming growth factor-β (TGF-β) family members, like myostatin and activin A, bind to the ActRIIB receptor complex or TGFβ receptor and activate the forkhead (FoxO) family transcription factor or Smad2/3. Smad2/3 makes a complex with Smad4. Pro-inflammatory cytokines, like tumor necrosis factor α (TNF-α), interleukin 6 (IL-6) and IL-1a can activate the nuclear factor kappa-light-chain enhancer of B cells (NF-κB) and/or the janus tyrosine kinase/signal transducer and activation of transcription (JAK/STAT). The tumor releases surface heat shock proteins Hsp70 and Hsp90 that activate the Toll-like receptor (TLR4) and upregulates p38-mitogen activated protein kinase (MAPK). The translocation to the nucleus of FoxO, SMAD2/3-4 complex, NF-κB, STAT3 or p38-MAPK induces the subsequent transcription of the muscle atrophy F-box protein (MAFBX) and muscle RING finger-containing protein 1 (MURF1), two genes that activate the ubiquitin-proteasome pathway (UPP) and induce proteolysis, which in turn increases and induces muscle-wasting.
